Atypical PKC signaling pathways leading to lymphocyte activation and/or differentiation
Th1/Th2 Differentiation and B Cell Function by the Atypical PKCs and Their Regulators. Pilar Martin, et al. Front Immunol. 2012;3:241. PMC3412266, Figure 1

Atypical PKC signaling pathways leading to lymphocyte activation and/or differentiation. (A) Signaling through B cell antigen receptor (BCR) in B-lymphocytes. PKCζ is required for the activation of ERK after antigen challenge and necessary for IκB transcription and for the activation and nuclear translocation of c-Fos. The transcription of NF-κB-dependent genes IL-6 and Bcl-XL, and the secretion of T-dependent immunoglobulins depend on PKCζ-mediated signaling. The aPKC inhibitor Par-4 blocks PKCζ activation and B cell proliferation. (B) Signaling pathways in T lymphocytes. After antigen presentation, downstream signaling through T cell receptor (TCR) takes place. Atypical PKCζ and PKCλ/ɩ are important for IKK activation and NF-κB nuclear translocation, together with p62 scaffold protein that links the aPKCs with TCR activation through MALT-1 and TRAF-6 proteins. Moreover PKCλ/ɩ activates JNK and NFATc1 nuclear translocation, required for Th2 differentiation of T cells. Signaling through IL-4 receptor (IL-4R) requires both atypical PKCs to fully activate Jak1/Stat6 pathway and therefore to Th2 differentiation. Par 4 inhibits TCR and IL-4R signaling pathways blocking the activation of aPKCs.

Candidate Homo sapiens genes, from OCR of the figure and alias matching: BCR, IL4R, MALT1, TRAF6, RELA, STAT6, NFATC1
